Tyson2003_Substrate_Depletion_Osc (BioModels BIOMD0000000307)

Organism: cellular organisms
Publication: PMID 12648679
Annotated as: GO:0051098

This is an SBML implementation the model of the substrate depletion oscillator (figure 2c) described in the article:
Sniffers, buzzers, toggles and blinkers: dynamics of regulatory and signaling pathways in the cell.
Tyson JJ, Chen KC, Novak B. Curr Opin Cell Biol. 2003 Apr;15(2):221-31. PubmedID:12648679; DOI:10.1016/S0955-0674(03)00017-6;
Abstract:
The physiological responses of cells to external and internal stimuli are governed by genes and proteins interacting in complex networks whose dynamical properties are impossible to understand by intuitive reasoning alone. Recent advances by theoretical biologists have demonstrated that molecular regulatory networks can be accurately modeled in mathematical terms. These models shed light on the design principles of biological control systems and make predictions that have been verified experimentally.
Originally created by libAntimony v1.4 (using libSBML 3.4.1)

Compartments: env (size 1) GO:0005623

Species
- R: initial 0
- X: initial 0
- S: initial 0; fixed
- Ep: fixed; KEGG C00562
- E: fixed; CHEBI:36080

Reactions
1. r0 (conversion): X => R
   non-essential activator: Ep
   rate = env * (k0_prime + k0 * Ep) * X
2. r1 (biochemical reaction): (nothing) => X
   essential activator: S
   rate = env * k1 * S
   GO:0009058
3. r2 (degradation): R => (nothing)
   rate = env * k2 * R
   GO:0009056
4. r3 (phosphorylation): E => Ep
   essential activator: R
   rate = env * k3 * R * E / (Km3 + E)
   GO:0006468
5. r4 (dephosphorylation): Ep => E
   rate = env * k4 * Ep / (Km4 + Ep)
   GO:0006470

Rules and equations
- Km3 = J3 * Et
- Km4 = J4 * Et
- Ep = goldbeter_koshland(k3 * R, k4, J3, J4) * Et
- E = Et - Ep

Functions
- goldbeter_koshland(v1, v2, J1, J2) = 2 * v1 * J2 / (v2 - v1 + J1 * v2 + J2 * v1 + ((v2 - v1 + J1 * v2 + J2 * v1)^2 - 4 * (v2 - v1) * v1 * J2)^(1 / 2))

Parameters
k0_prime = 0.01 per s; k0 = 0.4 per M per s; k1 = 1 per s; k2 = 1 per s; k3 = 1 per s; J3 = 0.05; k4 = 0.3 M per s; J4 = 0.05; Et = 1 M